EC 3.4.21.10: acrosin (BRENDA) (part 1 of 4)
Reaction: preferential cleavage: Arg-/-, Lys-/-
Class: Hydrolases > Acting on peptide bonds (peptidases) > Serine endopeptidases
Synonyms: 53 kDa fucose-binding protein, acrosin, acrosin amidase, acrosin I, acrosin II, acrosomal protease, acrosomal proteinase, acrozonase, alpha-acrosin, beta-acrosin, proteinase, acrosomal, psi-acrosin, sperm acrosin

Protein:
- Bos taurus, Homo sapiens, Sus scrofa, Gallus gallus, Oryctolagus cuniculus, Cavia porcellus, Mesocricetus auratus, Mus musculus, Meleagris gallopavo, Ovis aries, Macaca mulatta, Acipenser ruthenus, Acipenser ruthenus 1758, Canis lupus familiaris [Elce 1981, Anderson 1981, Gilboa 1973, Schiessler 1972, Ho 1975, Fritz 1972, Uhlenbruck 1972, Falase 1989, Kobayashi 1991, Takano 1993, Adekunle 1989, Palencia 1996, Hoshi 1995, Suter 1998, NagDas 1992, Richardson 1992, Froman 1990, Smith 2000, Hermans 2003, Rosatti 2004, Furlong 2005b, Gupta 2005, Gaboriau 2007, Raterman 2008, Veaute 2009a]
- further papers [Veaute 2009b, Aquila 2010, Psenicka 2009, Davidova 2009, Yin 2009, De los Reyes 2009, Qi 2011, Ding 2011, Jiang 2011, Liu 2011, Liu 2012, Zhao 2014, Ferrer 2012, Chen 2013, Slowinska 2012a, Perez Aguirreburualde 2012, Slowinska 2012b, Zhang 2019, Xu 2018, Pinart 2015]
- 3 forms with different molecular weight; Oryctolagus cuniculus [Mukerji 1984]
- beta-acrosin, psi-acrosin; Ovis aries [Brown 1978, Brown 1975]
- dog; Canis lupus familiaris [Raterman 2008]
- goat; Capra hircus [Hardy 1989]
- infertile and fertile Nigerian men, fertile men are found to have higher acrosin activity in spermatozoa than infertile men, lower enzyme activity is found to correlate with increased morphological changes in the spermatozoa; Homo sapiens [Emokpae 2006]
- infertile couples; Homo sapiens [Langlois 2005]
- japanese quail; Coturnix japonica [Sasanami 2011]
- male; Sus scrofa [Mueller-Esterl 1981, Mueller-Esterl 1980, Schleuning 1976, Schleuning 1974, Polakoski 1973a, Polakoski 1973b, Planchenault 1991, Hermans 1995, Suter 1998, Zheng 1994]
- male; alpha-acrosin, beta-acrosin; Sus scrofa [Zelezna 1982]
- patients with unexplained infertility and infertile males with low motility of semen; Homo sapiens [Chaudhury 2005]
- recombinant protein; Homo sapiens [Furlong 2005a]
- ACR (B0LM06) (Hottentot golden mole); Amblysomus hottentotus [Raterman 2008]
- ACR (B0LM07) (lesser hedgehog tenrec); Echinops telfairi [Raterman 2008]
- ACR (B0LM08) (fragment; rock dassie); Procavia capensis [Raterman 2008]
- ACR (B0LM09) (fragement; Cape long-eared elephant shrew); Elephantulus edwardii [Raterman 2008]
- ACR (B0LM10) (fragment; East African long-eared elephant shrew); Galegeeska rufescens [Raterman 2008]
- ACR (B0LM11) (fragment; short-eared elephant shrew); Macroscelides proboscideus [Raterman 2008]
- ACR (B0LM12) (fragment; African elephant); Loxodonta africana [Raterman 2008]
- ACR (B0LM13) (fragment); Dugong dugon [Raterman 2008]
- ACR (B0LM14) (fragment; Caribbean manatee, West Indian manatee); Trichechus manatus [Raterman 2008]
- ACR (B0LM15) (fragment; Aardvark); Orycteropus afer [Raterman 2008]
- ACR (B0LM16) (fragment; pale-throated three-toed sloth); Bradypus tridactylus [Raterman 2008]
- ACR (B0LM17) (fragment; six-banded armadillo); Euphractus sexcinctus [Raterman 2008]
- ACR (B0LM18) (fragment; cat); Felis catus [Raterman 2008]
- ACR (B0LM19) (fragment; mountain lion); Puma concolor [Raterman 2008]
- ACR (B0LM20) (fragment; Atlantic bottle-nosed dolphin); Tursiops truncatus [Raterman 2008]
- ACR (B0LM21) (fragment); Lama glama [Raterman 2008]
- ACR (B0LM22) (fragment; nyala); Tragelaphus angasii [Raterman 2008]
- ACR (B0LM23) (fragment; Brazilian free-tailed bat); Tadarida brasiliensis [Raterman 2008]
- ACR (B0LM24) (fragment; masked shrew); Sorex cinereus [Raterman 2008]
- ACR (B0LM25) (fragment; European mole); Talpa europaea [Raterman 2008]
- ACR (B0LM26) (black rhinoceros); Diceros bicornis [Raterman 2008]
- ACR (B0LM27) (fragment; horse); Equus caballus [Raterman 2008]
- ACR (B0LM28) (fragment; mountain tapir); Tapirus pinchaque [Raterman 2008]
- ACR (B0LM29) (fragment); Manis sp. DMR-2008 [Raterman 2008]
- ACR (B0LM30) (fragment; Philippine flying lemur); Cynocephalus volans [Raterman 2008]
- ACR (B0LM31) (fragment; tree shrew); Tupaia glis [Raterman 2008]
- ACR (B0LM32) (fragment; Southern American pika); Ochotona princeps [Raterman 2008]
- ACR (B0LM33) (fragment; cottontail rabbit); Sylvilagus floridanus [Raterman 2008]
- ACR (B0LM34) (fragment; chimpanzee); Pan troglodytes [Raterman 2008]
- ACR (B0LM35) (fragment; Malayan porcupine); Hystrix brachyura [Raterman 2008]
- ACR (B0LM36) (fragment; North American porcupine); Erethizon dorsatum [Raterman 2008]
- ACR (B0LM37) (fragment; bush rat); Rattus fuscipes [Raterman 2008]
- ACR (B0LM38) (fragment; Beechey ground squirrel); Otospermophilus beecheyi [Raterman 2008]
- ACR (P08001); Sus scrofa [Tranter 2000]
- ACR (P08001) (proacrosin nucleotides 22-849); Sus scrofa [Raterman 2008]
- ACR (P10323) (precursor); Homo sapiens [Raterman 2008]
- Acr (P29293) (precursor); Rattus norvegicus [Raterman 2008]
- ACR (P48038) (precursor); Oryctolagus cuniculus [Raterman 2008]
- ACR (Q2UVH8); Meleagris gallopavo [Slowinska 2010]
- Acr (Q3ZB05); Mus musculus [Raterman 2008]
- ACR (Q9GL10); Ovis aries [Tranter 2000]
- ACR (Q9GL10) (precursor); Ovis aries [Raterman 2008]
- bovine proacrosine (P79343) (bovine proacrosine); Bos taurus [Raterman 2008]
- Q60491 (preproacrosin, precursor, fragment; guinea pig); Cavia porcellus [Raterman 2008]

Natural substrates and products:
- digestion of zona pellucida by sperm, glycoprotein layer surrounding the oocyte; Sus scrofa, Oryctolagus cuniculus, Homo sapiens, Bos taurus, Ovis aries, Capra hircus, Gallus gallus, Cavia porcellus, Mesocricetus auratus, Mus musculus [Mueller-Esterl 1981, Mukerji 1984, Zelezna 1982, Elce 1981, Anderson 1981, Mueller-Esterl 1980, Brown 1978, Schleuning 1976, Brown 1975, Schleuning 1974, Gilboa 1973, Polakoski 1973a, Polakoski 1973b, Hardy 1989, Ho 1975, Fritz 1972, Uhlenbruck 1972, Planchenault 1991, Hermans 1995, Falase 1989, Kobayashi 1991, Takano 1993, Adekunle 1989, Palencia 1996, Hoshi 1995]
- digestion of zona pellucida by sperm, glycoprotein layer surrounding the oocyte; further papers [Suter 1998, Zheng 1994, NagDas 1992, Froman 1990]
- lysis of Arg/Lys-X bonds; Canis lupus familiaris, Macaca mulatta, Rattus norvegicus, Pan troglodytes, Ovis aries, Echinops telfairi, Amblysomus hottentotus, Procavia capensis, Elephantulus edwardii, Galegeeska rufescens, Macroscelides proboscideus, Loxodonta africana, Dugong dugon, Orycteropus afer, Trichechus manatus, Bradypus tridactylus, Euphractus sexcinctus, Mus musculus, Felis catus, Puma concolor, Tursiops truncatus, Sus scrofa, Lama glama, Tragelaphus angasii, Tadarida brasiliensis, Sorex cinereus, Talpa europaea, Diceros bicornis, Equus caballus, Tapirus pinchaque, Manis sp. DMR-2008, Cynocephalus volans, Bos taurus, Tupaia glis, Ochotona princeps, Sylvilagus floridanus, Otospermophilus beecheyi, Hystrix brachyura, Erethizon dorsatum, Rattus fuscipes, Cavia porcellus, Homo sapiens, Oryctolagus cuniculus [Raterman 2008]
- possibly important for fertilization process, involved in the acrosome reaction, binding of spermatozoa to and penetration through the zona pellucida; Homo sapiens [Emokpae 2006]
- proacrosin involved in stereospecific sulfate binding that mediates the retention of post-acrosome reaction spermatozoa on the zona pellucida surface; Sus scrofa [Gaboriau 2007]
- thought to fulfill several different roles in fertilization including that of a serine protease and in secondary zona pellucida binding; Canis lupus familiaris, Macaca mulatta, Rattus norvegicus, Pan troglodytes, Ovis aries, Echinops telfairi, Amblysomus hottentotus, Procavia capensis, Elephantulus edwardii, Galegeeska rufescens, Macroscelides proboscideus, Loxodonta africana, Dugong dugon, Orycteropus afer, Trichechus manatus, Bradypus tridactylus, Euphractus sexcinctus, Mus musculus, Felis catus, Puma concolor, Tursiops truncatus, Sus scrofa, Lama glama, Tragelaphus angasii, Tadarida brasiliensis, Sorex cinereus, Talpa europaea, Diceros bicornis, Equus caballus, Tapirus pinchaque, Manis sp. DMR-2008, Cynocephalus volans, Bos taurus, Tupaia glis, Ochotona princeps, Sylvilagus floridanus, Otospermophilus beecheyi, Hystrix brachyura, Erethizon dorsatum, Rattus fuscipes, Cavia porcellus, Homo sapiens, Oryctolagus cuniculus [Raterman 2008]
- additional information; comment, then products: digestion of zona pellucida by sperm, glycoprotein layer surrounding the oocyte (not stated); Sus scrofa [Schiessler 1972]
- Nalpha-benzoyl-DL-arginine-4-nitroanilide + H2O -> Nalpha-benzoyl-DL-arginine + 4-nitroaniline; Sus scrofa [Pinart 2015]
- proacrosin + H2O -> acrosin + ?; Bos taurus, Meleagris gallopavo [Ferrer 2012, Slowinska 2012a, Perez Aguirreburualde 2012, Slowinska 2012b]
- proacrosin + H2O -> acrosin + peptide (acrosin autoactivates through an endoproteolytic cleavage at the N-terminus with subsequent conversion to the mature enzyme through C-terminus cleavages); Canis lupus familiaris, Macaca mulatta, Rattus norvegicus, Pan troglodytes, Ovis aries, Echinops telfairi, Amblysomus hottentotus, Procavia capensis, Elephantulus edwardii, Galegeeska rufescens, Macroscelides proboscideus, Loxodonta africana, Dugong dugon, Orycteropus afer, Trichechus manatus, Bradypus tridactylus, Euphractus sexcinctus, Mus musculus, Felis catus, Puma concolor, Tursiops truncatus, Sus scrofa, Lama glama, Tragelaphus angasii, Tadarida brasiliensis, Sorex cinereus, Talpa europaea, Diceros bicornis, Equus caballus, Tapirus pinchaque, Manis sp. DMR-2008, Cynocephalus volans, Bos taurus, Tupaia glis, Ochotona princeps, Sylvilagus floridanus, Otospermophilus beecheyi, Hystrix brachyura, Erethizon dorsatum, Rattus fuscipes, Cavia porcellus, Homo sapiens, Oryctolagus cuniculus [Raterman 2008]
- proteinase-activated receptor-2 + H2O -> ? (the enzyme may play additional role(s) in the fertilization process via the activation of PAR-2 on oocytes); Sus scrofa [Smith 2000]

Substrates and products:
- aminobenzoyl-Ser-Lys-Gly-Arg-Ser-Leu-Ile-Gly-Lys(dinitrophenyl)-Asp + H2O -> ?; Sus scrofa [Smith 2000]
- collagen I + H2O -> ? (heat denatured); Sus scrofa [Planchenault 1991]
- Collagen IV + H2O -> ?; Sus scrofa [Planchenault 1991]
- D-valyl-L-leucyl-L-arginine p-nitroanilide + H2O -> ?; Homo sapiens [Kobayashi 1991]
- digestion of zona pellucida by sperm, glycoprotein layer surrounding the oocyte; products: (not stated); Sus scrofa [Schiessler 1972]
- Fibronectin + H2O -> ?; Sus scrofa [Planchenault 1991]
- N-alpha-benzoyl-DL-arginine-4-nitroanilide + H2O -> N-alpha-benzoyl-DL-arginine + 4-nitroaniline; Bos taurus [Rosatti 2004]
- N-alpha-benzoyl-L-arginine-4-nitroanilide + H2O -> N-alpha-benzoyl-L-arginine + 4-nitroaniline; Homo sapiens [Liu 2011]
- N-benzoyl-DL-arginine-p-nitroanilide + H2O -> ?; Homo sapiens [Veaute 2009a]
- Nalpha-benzoyl-DL-arginine 4-nitroanilide + H2O -> Nalpha-benzoyl-DL-arginine + 4-nitroaniline; Bos taurus, Meleagris gallopavo [Perez Aguirreburualde 2012, Slowinska 2012b]
- Nalpha-benzoyl-DL-arginine-4-nitroanilide + H2O -> Nalpha-benzoyl-DL-arginine + 4-nitroaniline; Homo sapiens [Zhang 2019]
- Nalpha-benzoyl-DL-arginine-p-nitroanilide + H2O -> ?; Homo sapiens [Gupta 2005]
- Nalpha-benzoyl-DL-arginyl-4-nitroanilide + H2O -> Nalpha-benzoyl-DL-arginine + 4-nitroaniline; Homo sapiens [Xu 2018]
- Nalpha-benzoyl-DL-lysine p-nitroanilide + H2O -> (not stated); Sus scrofa [Schiessler 1972]
- Nalpha-benzoyl-L-arginine + H2O -> ?; Capra hircus [Hardy 1989]
- Nalpha-benzoyl-L-arginine 4-nitroanilide + H2O -> Nalpha-benzoyl-L-arginine + 4-nitroaniline; Homo sapiens [Liu 2012, Zhao 2014]
- Nalpha-benzoyl-L-arginine 4-nitroanilide hydrochloride + H2O -> ?; Sus scrofa [Gaboriau 2007]
- Nalpha-benzoyl-L-arginine beta-naphthylamide + H2O -> ?; Capra hircus [Hardy 1989]
- Nalpha-benzoyl-L-arginine ethyl ester + H2O -> ?; Ovis aries, Capra hircus, Mus musculus, Bos taurus [Brown 1975, Hardy 1989, Suter 1998, NagDas 1992]
- Nalpha-benzoyl-L-arginine ethyl ester hydrochloride + H2O -> ?; Ovis aries [Brown 1975]
- Nalpha-benzoyl-L-arginine p-nitroanilide + H2O -> ?; Capra hircus, Meleagris gallopavo, Gallus gallus [Hardy 1989, Richardson 1992, Froman 1990]
- Nalpha-tosyl-L-arginine methyl ester + H2O -> ?; Capra hircus, Homo sapiens [Hardy 1989, Kobayashi 1991]
- proteinase-activated receptor-2 + H2O -> ?; Sus scrofa [Smith 2000]
- toluene-p-sufonyl-L-arginine methyl ester + H2O -> ?; Ovis aries [Brown 1975]
- toluene-p-sulfonyl-L-arginine methyl ester + H2O -> ?; Ovis aries [Brown 1975]

Metals and ions:
- Ca2+; Cavia porcellus [Adekunle 1989]
- Ca2+ (activates); Oryctolagus cuniculus, Ovis aries, Sus scrofa, Homo sapiens [Mukerji 1984, Brown 1978, Brown 1975, Polakoski 1973a, Kobayashi 1991]
- Mg2+ (activates); Oryctolagus cuniculus [Mukerji 1984]

Activators (+):
- activated by 2-methylpropan-2-ol, dimethyl sulfoxide and some other water-miscible solvents; Ovis aries [Brown 1975]
- not activating: heparin, quercitin; Bos taurus [Rosatti 2004]
- 2-methylarachidonoyl-2'-fluoro-ethylamide (i.e. MET-F-AEA, significantly increases at 10 nM, whereas higher MET-F-AEA levels do not induce the enzymatic activity.10 nM MET-F-AEA combined with 0.001 mM selective CB1-receptor antagonist SR141716 significantly increases the acrosin activity, while 0.001 mM CB2-receptor antagonist, SR144528 plus 10 nM MET-F-AEA and 0.001 mM capsazapine plus 10 nM METF-AEA have a similar behavior to that observed by using 10 nM MET-F-AEA alone); Homo sapiens [Aquila 2010]
- lysophosphatidylcholine (in heparin-capacitated spermatozoa, the addition of lysophosphatidylcholine produces a significant increase (about 7fold) in acrosin activity); Bos taurus [Perez Aguirreburualde 2012]
- progesterone (up to 2fold activation); Bos taurus [Rosatti 2004]

Inhibitors (-):
- inhibited by naturally occuring trypsin inhibitors, esterolytic activity, competitively inhibited by L-arginine but not by L-lysine; Ovis aries, Sus scrofa [Brown 1975, Polakoski 1973a]
- inhibited by naturally occuring trypsin inhibitors, esterolytic activity, competitively inhibited by L-arginine but not by L-lysine; nearly all trypsin inhibitors; Sus scrofa [Schleuning 1976]
- mechanism of inhibition; Sus scrofa [Hermans 1995]
- no inhibition with quercetin-3beta-D-glucoside or quercetin-3beta-D-glucoside sulfate; Sus scrofa [Gaboriau 2007]
- 1-(2,4-dichlorobenzoyl)-N-methyl-1H-indazole-3-carboxamide; Homo sapiens [Chen 2013]
- 2,4-dichloro-N-[4-[(diaminomethylidene)sulfamoyl]phenyl]benzamide; Homo sapiens [Ding 2011]
- 2,6-dichloro-N-[4-[(diaminomethylidene)sulfamoyl]phenyl]benzamide; Homo sapiens [Ding 2011]
- 2-(3-(2-hydroxyethyl)ureido)-N-(2-methoxybenzyl)-1H-benzo[d]imidazole-5-sulfonamide; Homo sapiens [Chen 2013]
- 2-(3-(2-hydroxyethyl)ureido)-N-(2-methylbenzyl)-1H-benzo[d]imidazole-5-sulfonamide; Homo sapiens [Chen 2013]
- 2-(4-chlorophenoxy)-N-[4-[(diaminomethylidene)sulfamoyl]phenyl]acetamide; Homo sapiens [Ding 2011]
- 2-bromo-N-[4-[(diaminomethylidene)sulfamoyl]phenyl]benzamide; Homo sapiens [Ding 2011]
- 2-chloro-N-[4-[(diaminomethylidene)sulfamoyl]phenyl]benzamide; Homo sapiens [Ding 2011]
- 2-mercaptoethanol; Cavia porcellus [Adekunle 1989]
- 2-{[(2-hydroxyethyl)carbamoyl]amino}-N-[(2-methoxyphenyl)methyl]-1H-benzimidazole-5-sulfonamide; Homo sapiens [Chen 2013]
- 3,4-dichloro-N-[4-[(diaminomethylidene)sulfamoyl]phenyl]benzamide; Homo sapiens [Ding 2011]
- 3-(2,4-dichlorophenyl)isoxazole-5-carbaldehyde (50% inhibition at 5.8 mM, weak antifungal activity against Candida albicans); Homo sapiens [Gupta 2005]
- 3-(2-bromophenyl)isoxazole-5-carbaldehyde (50% inhibition at 1.25 mM, weak antifungal activity against Candida albicans); Homo sapiens [Gupta 2005]
- 3-(2-chlorophenyl)isoxazole-5-carbaldehyde (50% inhibition at 1.1 mM, weak antifungal activity against Candida albicans); Homo sapiens [Gupta 2005]
- 3-(3-bromophenyl)isoxazole-5-carbaldehyde (50% inhibition at 4.8 mM, weak antifungal activity against Candida albicans); Homo sapiens [Gupta 2005]
- 3-(3-chlorophenyl)isoxazole-5-carbaldehyde (50% inhibition at 0.625 mM, weak antifungal activity against Candida albicans); Homo sapiens [Gupta 2005]
- 3-(4-chlorophenyl)isoxazole-5-carbaldehyde (50% inhibition at 1.8 mM, weak antifungal activity against Candida albicans); Homo sapiens [Gupta 2005]
- 3-(4-fluorophenyl)isoxazole-5-carbaldehyde (50% inhibition at 4.0 mM, weak antifungal activity against Candida albicans); Homo sapiens [Gupta 2005]
- 3-(4-nitrophenyl)-1,2-oxazole-5-carbaldehyde; Homo sapiens [Liu 2011]
- 3-(4-nitrophenyl)isoxazole-5-carbaldehyde (50% inhibition at 0.42 mM, weak antifungal activity against Candida albicans); Homo sapiens [Gupta 2005]
- 3-[4-([[4-(aminomethyl)cyclohexyl]carbonyl]oxy)phenyl]propanoic acid; Homo sapiens [Liu 2011]
- 3-chloro-N-[4-[(diaminomethylidene)sulfamoyl]phenyl]benzamide; Homo sapiens [Ding 2011]
- 3-methylbutyl 1-[2-([4-[(diaminomethylidene)sulfamoyl]phenyl]amino)-2-oxoethyl]piperidine-4-carboxylate; Homo sapiens [Ding 2011]
- 4-(4'-aminophenoxypropoxy)benzamidine; Ovis aries [Brown 1978]
- 4-([4-[3-(ethoxycarbonyl)-1H-pyrazol-5-yl]phenyl]amino)-4-oxobutanoic acid; Homo sapiens [Qi 2011]
- 4-(acetylamino)phenyl 4-carbamimidamidobenzoate; Homo sapiens [Liu 2011]
- 4-(chloromethyl)-N-[4-[(diaminomethylidene)sulfamoyl]phenyl]benzamide; Homo sapiens [Ding 2011]
- 4-[(2-methylbenzyl)(methylsulfonyl)amino]-N-(pyridin-4-ylmethyl)benzamide; Homo sapiens [Liu 2011]
- 4-aminobenzamidine; Homo sapiens [Liu 2011, Zhao 2014]
- 4-carbomethoxyphenyl 4-guanidinobenzoate mesylate (4'-CMGB, a sperm acrosin inhibitor and candidate for an vaginal contraceptive drug. Method development and evaluation of 4'-CMGB identification and activity determination involving HPLC and LC-tandem mass spectrometry, overview); Homo sapiens [Yin 2009]
- 4-nitrophenyl 4-carbamimidamidobenzoate; Capra hircus [Hardy 1989]
- 4-nitrophenyl 4-guanidinobenzoate; Meleagris gallopavo [Slowinska 2012b]
- 5,5'-dithiobis(2-nitrobenzoic acid); Oryctolagus cuniculus [Mukerji 1984]
- 5-(2,4-dichlorophenyl)-1,2-oxazole-3-carbaldehyde; Homo sapiens [Liu 2011, Liu 2012, Zhao 2014]
- 5-(2,4-dichlorophenyl)isoxazole-3-carbaldehyde (50% inhibition at 0.39 mM, weak antifungal activity against Candida albicans); Homo sapiens [Gupta 2005]
- 5-(2-chlorophenyl)isoxazole-3-carbaldehyde (50% inhibition at 1.0 mM, weak antifungal activity against Candida albicans); Homo sapiens [Gupta 2005]
- 5-(3-bromophenyl)isoxazole-3-carbaldehyde (50% inhibition at 1.1 mM, weak antifungal activity against Candida albicans); Homo sapiens [Gupta 2005]
- 5-(4-carbamimidamidophenyl)-N-(1-hydroxypropan-2-yl)-1,2-oxazole-3-carboxamide; Homo sapiens [Zhao 2014]
- 5-(4-carbamimidamidophenyl)-N-(2,3-dimethylphenyl)-1,2-oxazole-3-carboxamide; Homo sapiens [Zhao 2014]
- 5-(4-carbamimidamidophenyl)-N-(2,4-dimethoxyphenyl)-1,2-oxazole-3-carboxamide; Homo sapiens [Zhao 2014]
- 5-(4-carbamimidamidophenyl)-N-(2,5-dimethoxyphenyl)-1,2-oxazole-3-carboxamide; Homo sapiens [Zhao 2014]
- 5-(4-carbamimidamidophenyl)-N-(2,6-dimethylphenyl)-1,2-oxazole-3-carboxamide; Homo sapiens [Zhao 2014]
- 5-(4-carbamimidamidophenyl)-N-(2-methoxyphenyl)-1,2-oxazole-3-carboxamide; Homo sapiens [Zhao 2014]
- 5-(4-carbamimidamidophenyl)-N-(2-methylphenyl)-1,2-oxazole-3-carboxamide; Homo sapiens [Zhao 2014]
- 5-(4-carbamimidamidophenyl)-N-(3,5-dimethylphenyl)-1,2-oxazole-3-carboxamide; Homo sapiens [Zhao 2014]
- 5-(4-carbamimidamidophenyl)-N-(3-chlorophenyl)-1,2-oxazole-3-carboxamide; Homo sapiens [Zhao 2014]
- 5-(4-carbamimidamidophenyl)-N-(3-methoxyphenyl)-1,2-oxazole-3-carboxamide; Homo sapiens [Zhao 2014]
- 5-(4-carbamimidamidophenyl)-N-(3-methylphenyl)-1,2-oxazole-3-carboxamide; Homo sapiens [Zhao 2014]
- 5-(4-carbamimidamidophenyl)-N-(4-chlorophenyl)-1,2-oxazole-3-carboxamide; Homo sapiens [Zhao 2014]
- 5-(4-carbamimidamidophenyl)-N-(4-cyanophenyl)-1,2-oxazole-3-carboxamide; Homo sapiens [Zhao 2014]
- 5-(4-carbamimidamidophenyl)-N-(4-ethoxyphenyl)-1,2-oxazole-3-carboxamide; Homo sapiens [Zhao 2014]
- 5-(4-carbamimidamidophenyl)-N-(4-fluorophenyl)-1,2-oxazole-3-carboxamide; Homo sapiens [Zhao 2014]
- 5-(4-carbamimidamidophenyl)-N-(4-methylphenyl)-1,2-oxazole-3-carboxamide; Homo sapiens [Zhao 2014]
- 5-(4-carbamimidamidophenyl)-N-(4-methylpyridin-2-yl)-1,2-oxazole-3-carboxamide; Homo sapiens [Zhao 2014]
- 5-(4-carbamimidamidophenyl)-N-(naphthalen-1-yl)-1,2-oxazole-3-carboxamide; Homo sapiens [Zhao 2014]
- 5-(4-carbamimidamidophenyl)-N-(propan-2-yl)-1,2-oxazole-3-carboxamide; Homo sapiens [Zhao 2014]
- 5-(4-carbamimidamidophenyl)-N-[4-(trifluoromethyl)phenyl]-1,2-oxazole-3-carboxamide hydrochloride; Homo sapiens [Zhao 2014]
- 5-(4-carbamimidamidophenyl)-N-phenyl-1,2-oxazole-3-carboxamide; Homo sapiens [Zhao 2014]
- 5-(4-methylphenyl)isoxazole-3-carbaldehyde (50% inhibition at 2.4 mM, weak antifungal activity against Candida albicans); Homo sapiens [Gupta 2005]
- 5-([4-[3-(ethoxycarbonyl)-1H-pyrazol-5-yl]phenyl]amino)-5-oxopentanoic acid; Homo sapiens [Qi 2011]
- 5-Aminovaleric acid; Sus scrofa [Polakoski 1973b]
- 5-phenylisoxazole-3-carbaldehyde (50% inhibition at 2.4 mM, weak antifungal activity against Candida albicans); Homo sapiens [Gupta 2005]
- 6-aminocaproic acid; Sus scrofa [Polakoski 1973b]
- 7-amino-1-chloro-3-L-tosylamidoheptan-2-one (weak); Homo sapiens [Anderson 1981]
- alpha1-antitrypsin; Sus scrofa [Hermans 1995]
- antipain; Sus scrofa [Schleuning 1976]
- antithrombin; Sus scrofa [Hermans 1995]
- antithrombin (III); Sus scrofa [Zheng 1994]
- Aprotinin; Ovis aries, Homo sapiens, Meleagris gallopavo [Brown 1975, Kobayashi 1991, Richardson 1992]
- benzamidine; Ovis aries, Gallus gallus, Mesocricetus auratus, Meleagris gallopavo [Brown 1975, Ho 1975, Takano 1993, Richardson 1992]
- Benzamidine hydrochloride (50% inhibition at 2.2 mM, weak antifungal activity against Candida albicans); Homo sapiens [Gupta 2005]
- butan-1-ol; Ovis aries [Brown 1975]
- butyl 1-[2-([4-[(diaminomethylidene)sulfamoyl]phenyl]amino)-2-oxoethyl]piperidine-4-carboxylate; Homo sapiens [Ding 2011]
- Ca2+; Ovis aries [Brown 1975]
- D-arabinose; Homo sapiens [Anderson 1981]
- D-fructose; Homo sapiens [Anderson 1981]
- dacarbazine (BIC); Bos taurus [Palencia 1996]
- diisopropylfluorophosphate; Sus scrofa, Homo sapiens [Schleuning 1976, Gilboa 1973, Polakoski 1973b]
- diisopropylfluorophosphate (weak); Homo sapiens [Anderson 1981]
- dithiothreitol; Cavia porcellus [Adekunle 1989]
- DV-1006; Homo sapiens [Qi 2011, Ding 2011, Liu 2011, Liu 2012, Zhao 2014, Chen 2013]
- ethyl 1-(2,4-dichlorobenzoyl)-1H-indazole-3-carboxylate; Homo sapiens [Chen 2013]
- ethyl 1-(phenylcarbonyl)-1H-pyrrolo[2,3-b]pyridine-3-carboxylate; Homo sapiens [Jiang 2011]
- ethyl 1-(thiophen-2-ylcarbonyl)-1H-pyrrolo[2,3-b]pyridine-3-carboxylate; Homo sapiens [Jiang 2011]
- ethyl 1-[(2,4-dichlorophenyl)acetyl]-1H-pyrrolo[2,3-b]pyridine-3-carboxylate; Homo sapiens [Jiang 2011]
- ethyl 1-[(2,4-dichlorophenyl)carbonyl]-1H-pyrrolo[2,3-b]pyridine-3-carboxylate; Homo sapiens [Jiang 2011]

References:
[Mueller-Esterl 1981] Mueller-Esterl, W.; Fritz, H. Sperm acrosin (1981), Methods Enzymol., 80, 621-632.
[Mukerji 1984] Mukerji, S.K. Studies on the rabbit proacrosin-acrosin system (1984), Arch. Biochem. Biophys., 230, 412-423.
[Zelezna 1982] Zelezna, B.; Cechova, D. Boar acrosin. Isolation of two active forms from boar ejaculated sperm (1982), Hoppe-Seyler's Z. Physiol. Chem., 363, 757-766.
[Elce 1981] Elce, J.S.; McIntyre, E.J. Purification of bovine and human acrosin (1981), Can. J. Biochem., 60, 8-14.
[Anderson 1981] Anderson, R.A.; Beyler, S.A.; Mack, S.R.; Zaneveld, L.J.D. Characterization of a high-molecular-weight form of human acrosin. Comparison with human pancreatic trypsin (1981), Biochem. J., 199, 307-316.
[Mueller-Esterl 1980] Mueller-Esterl, W.; Kupfer, S.; Fritz, H. Purification and properties of boar acrosin (1980), Hoppe-Seyler's Z. Physiol. Chem., 361, 1811-1821.
[Brown 1978] Brown, C.R.; Hartree, E.F. Studies on ram acrosin. Activation of proacrosin accompanying the isolation of acrosin from spermatozoa, and purification of the enzyme by affinity chromatography (1978), Biochem. J., 175, 227-238.
[Schleuning 1976] Schleuning, W.D.; Fritz, H. Sperm acrosin (1976), Methods Enzymol., 45, 330-342.
[Brown 1975] Brown, C.R.; Andani, Z.; Hartree, E.F. Studies on ram acrosin. Isolation from spermatozoa, activation by cations and organic solvents, and influence of cations on its reaction with inhibitors (1975), Biochem. J., 149, 133-146.
[Schleuning 1974] Schleuning, W.D.; Fritz, H. Some characteristics of highly purified boar sperm acrosin (1974), Hoppe-Seyler's Z. Physiol. Chem., 355, 125-130.
[Gilboa 1973] Gilboa, E.; Elkana, Y.; Rigbi, M. Purification and properties of human acrosin (1973), Eur. J. Biochem., 39, 85-92.
[Polakoski 1973a] Polakoski, K.L.; McRorie, R.A.; Williams, W.L. Boar acrosin. I. Purification and preliminary characterization of a proteinase from boar sperm acrosomes (1973), J. Biol. Chem., 248, 8178-8182.
[Polakoski 1973b] Polakoski, K.L.; McRorie, R.A. Boar acrosin. II. Classification, inhibition, and specificity studies of a proteinase from sperm acrosomes (1973), J. Biol. Chem., 248, 8183-8188.
[Hardy 1989] Hardy, D.M.; Schoots, A.F.M.; Hedrick, J.L. Caprine acrosin. Purification, characterization and proteolysis of the porcine zona pellucida (1989), Biochem. J., 257, 447-453.
[Schiessler 1972] Schiessler, H.; Fritz, H.; Arnold, M.; Fink, E.; Tschesche, H. Properties of the trypsin-like (acrosin) from boar spermatozoa (1972), Hoppe-Seyler's Z. Physiol. Chem., 353, 1638-1645.
[Ho 1975] Ho, J.J.L.; Meizel, S. Multiple molecular forms of avian acrosin: differences in their kinetic properties (1975), FEBS Lett., 56, 115-119.
[Fritz 1972] Fritz, H.; Foerg-Brey, B.; Meier, M.; Arnold, M.; Tschesche, H. Human acrosin: inhibition by protein-proteinase inhibitors (1972), Hoppe-Seyler's Z. Physiol. Chem., 353, 1950-1952.
[Uhlenbruck 1972] Uhlenbruck, G.; Sprenger, I.; Schumacher, G.F.B.; Zaneveld, L.J.D. Additional properties of acrosin, a proteolytic enzyme from rabbit sperm acrosomes (1972), Naturwissenschaften, 59, 124-125.
[Planchenault 1991] Planchenault, T.; Cechova, D.; Keil-Dlouha, V. Matrix degrading properties of sperm serine proteinase, acrosin (1991), FEBS Lett., 294, 279-281.
[Hermans 1995] Hermans, J.M.; Monard, D.; Jones, R.; Stone, S.R. Inhibition of acrosin by serpins. A suicide substrate mechanism (1995), Biochemistry, 34, 3678-3685.
[Falase 1989] Falase, E.A.O.; Adekunle, A.O.; Neblett, H.; Teuscher, C. Guinea pig testicular proacrosin-acrosin system: preliminary immunological characterization (1989), J. Reprod. Immunol., 15, 241-256.
[Kobayashi 1991] Kobayashi, T.; Matsuda, Y.; Oshio, S.; Kaneko, S.; Nozawa, S; Mhori, H.; Akihama, S.; Fujimoto, Y. Human acrosin: purification and some properties (1991), Arch. Androl., 27, 9-16.
[Takano 1993] Takano, H.; Yanagimachi, R.; Urch, U.A. Evidence that acrosin activity is important for the development of fusibility of mammalian spermatozoa with the oolemma: inhibitor studies using the golden hamster (1993), Zygote, 1, 79-91.
[Adekunle 1989] Adekunle, A.O.; Storey, B.T.; Teuscher, C. Guinea pig testicular proacrosin-acrosin system: further characterization of the active enzyme (1989), Biol. Reprod., 40, 127-134.
[Palencia 1996] Palencia, D.D.; Garner, D.L.; Hudig, D.; Holcombe, D.W.; Burner, C.A.; Redelman, D.; Fernandez, G.C.J.; Abuelyaman, A.S.; Kam, C.M.; Powers, J.C. Determination of activable proacrosin/acrosin in bovine sperm using an irreversible isocoumarin serine protease inhibitor (1996), Biol. Reprod., 55, 536-542.
[Hoshi 1995] Hoshi, K.; Sugano, T.; Yoshimatsu, N.; Yanagida, K. Correlation of semen characteristics with acrosin, hyaluronidase, tubulin, dynein, and actin of spermatozoa (1995), Arch. Androl., 35, 165-172.
[Suter 1998] Suter, L.; Habenicht, U.F. Characterization of mouse epididymal acrosin: comparative studies with acrosin from boar and human ejaculated spermatozoa (1998), Int. J. Androl., 21, 95-104.
[Zheng 1994] Zheng, X.L.; Geiger, M.; Ecke, S.; Resch, I.; Eberspaechler, U.; Donner, P.; Schleuning, W.D.; Binder, B.R. Serine protease inhibitors (serpins) in human seminal plasma: concentrations and inhibition of acrosin (1994), Fibrinolysis, 8, 364-371.
[NagDas 1992] NagDas, S.K. Bovine epididymal sperm proacrosin-acrosin system: quantification and partial characterization (1992), Andrologia, 24, 171-178.
[Richardson 1992] Richardson, M.E.; Korn, N.; Bodine, A.B.; Thurston, R.J. Research note: kinetic and inhibition studies with turkey acrosin (1992), Poult. Sci., 71, 1789-1793.
[Froman 1990] Froman, D.P. Chicken acrosin: extraction and purification (1990), Poult. Sci., 69, 812-817.
[Smith 2000] Smith, R.; Jenkins, A.; Lourbakos, A.; Thompson, P.; Ramakrishnan, V.; Tomlinson, J.; Deshpande, U.; Johnson, D.A.; Jones, R.; Mackie, E.J.; Pike, R.N. Evidence for the activation of PAR-2 by the sperm protease, acrosin: expression of the receptor on oocytes (2000), FEBS Lett., 484, 285-290.
[Hermans 2003] Hermans, J.M.; Haines, D.S.; James, P.S.; Jones, R. Kinetics of inhibition of sperm beta-acrosin activity by suramin (2003), FEBS Lett., 544, 119-122.
[Tranter 2000] Tranter, R.; Read, J.A.; Jones, R.; Brady, R.L. Effector sites in the three-dimensional structure of mammalian sperm beta-acrosin (2000), Structure Fold. Des., 8, 1179-1188.
[Rosatti 2004] Rosatti, M.I.; Beconi, M.T.; Cordoba, M. Proacrosin-acrosin activity in capacitated and acrosome reacted sperm from cryopreserved bovine semen (2004), Biocell, 28, 311-316.
[Langlois 2005] Langlois, M.R.; Oorlynck, L.; Vandekerckhove, F.; Criel, A.; Bernard, D.; Blaton, V. Discrepancy between sperm acrosin activity and sperm morphology: significance for fertilization in vitro (2005), Clin. Chim. Acta, 351, 121-129.
[Chaudhury 2005] Chaudhury, K.; Das, T.; Chakravarty, B.; Bhattacharyya, A.K. Acrosin activity as a potential marker for sperm membrane characteristics in unexplained male infertility (2005), Fertil. Steril., 83, 104-109.
[Furlong 2005a] Furlong, L.I.; Harris, J.D.; Vazquez-Levin, M.H. Binding of recombinant human proacrosin/acrosin to zona pellucida (ZP) glycoproteins. I. Studies with recombinant human ZPA, ZPB, and ZPC (2005), Fertil. Steril., 83, 1780-1790.
[Furlong 2005b] Furlong, L.I.; Veaute, C.; Vazquez-Levin, M.H. Binding of recombinant human proacrosin/acrosin to zona pellucida glycoproteins. II. Participation of mannose residues in the interaction (2005), Fertil. Steril., 83, 1791-1796.
[Gupta 2005] Gupta, G.; Jain, R.K.; Maikhuri, J.P.; Shukla, P.K.; Kumar, M.; Roy, A.K.; Patra, A.; Singh, V.; Batra, S. Discovery of substituted isoxazolecarbaldehydes as potent spermicides, acrosin inhibitors and mild anti-fungal agents (2005), Hum. Reprod., 20, 2301-2308.
[Gaboriau 2007] Gaboriau, D.; Howes, E.A.; Clark, J.; Jones, R. Binding of sperm proacrosin/beta-acrosin to zona pellucida glycoproteins is sulfate and stereodependent. Synthesis of a novel fertilization inhibitor (2007), Dev. Biol., 306, 646-657.
[Emokpae 2006] Emokpae, M.A.; Uadia, P.O. Acrosin activity in spermatozoa of infertile Nigerian males (2006), Indian J. Clin. Biochem., 21, 199-201.
[Raterman 2008] Raterman, D.; Springer, M.S. The molecular evolution of acrosin in placental mammals (2008), Mol. Reprod. Dev., 75, 1196-1207.
[Veaute 2009a] Veaute, C.; Furlong, L.I.; Bronson, R.; Harris, J.D.; Vazquez-Levin, M.H. Acrosin antibodies and infertility. I. Detection of antibodies towards proacrosin/acrosin in women consulting for infertility and evaluation of their effects upon the sperm protease activities (2009), Fertil. Steril., 91, 1245-1255.
[Veaute 2009b] Veaute, C.; Furlong, L.I.; Cameo, M.; Harris, J.D.; Vazquez-Levin, M.H. Antiacrosin antibodies and infertility. II. Gene immunization with human proacrosin to assess the effect of immunity toward proacrosin/acrosin upon protein activities and animal fertility (2009), Fertil. Steril., 91, 1256-1268.
[Aquila 2010] Aquila, S.; Guido, C.; Santoro, A.; Perrotta, I.; Laezza, C.; Bifulco, M.; Sebastiano, A. Human sperm anatomy: ultrastructural localization of the cannabinoid1 receptor and a potential role of anandamide in sperm survival and acrosome reaction (2010), Anat. Rec. (Hoboken), 293, 298-309.
[Psenicka 2009] Psenicka, M.; Vancova, M.; Koubek, P.; Tesitel, J.; Linhart, O. Fine structure and morphology of sterlet (Acipenser ruthenus L. 1758) spermatozoa and acrosin localization (2009), Anim. Reprod. Sci., 111, 3-16.
[Davidova 2009] Davidova, N.; Jonakova, V.; Manaskova-Postlerova, P. Expression and localization of acrosin inhibitor in boar reproductive tract (2009), Cell Tissue Res., 338, 303-311.
[Yin 2009] Yin, L.; Hang, T.; Zhang, Z. Determination of 4-carbomethoxyphenyl 4-guanidinobenzoate mesylate by HPLC and identification of its related substances by LC-MS-MS (2009), J. Chromatogr. Sci., 47, 872-876.
[De los Reyes 2009] De los Reyes, M.; Medina, G.; Palomino, J. Western blot analysis of proacrosin/acrosin in frozen dog sperm during in vitro capacitation (2009), Reprod. Domest. Anim., 44 Suppl 2, 350-353.
[Qi 2011] Qi, J.; Zhu, J.; Liu, X.; Ding, L.; Zheng, C.; Han, G.; Lv, J.; Zhou, Y. Synthesis and acrosin inhibitory activities of substituted ethyl 5-(4-aminophenyl)-1H-pyrazole-3-carboxylate derivatives (2011), Bioorg. Med. Chem. Lett., 21, 5822-5825.
[Ding 2011] Ding, L.; Zhu, J.; Zheng, C.; Sheng, C.; Qi, J.; Liu, X.; Han, G.; Zhao, J.; Lv, J.; Zhou, Y. Synthesis and acrosin inhibitory activity of substituted 4-amino-N-(diaminomethylene) benzenesulfonamide derivatives (2011), Bioorg. Med. Chem. Lett., 21, 6674-6677.
[Jiang 2011] Jiang, J.; Liu, X.; Zhen, C.; Zhou, Y.; Zhu, J.; Lv, J.; Sheng, C. Acrosin structure-based design, synthesis and biological activities of 7-azaindol derivatives as new acrosin inhibitors (2011), Chin. Chem. Lett., 22, 272-275.
[Slowinska 2010] Slowinska, M.; Olczak, M.; Liszewska, E.; Watorek, W.; Ciereszko, A. Isolation, characterization and cDNA sequencing of acrosin from turkey spermatozoa (2010), Comp. Biochem. Physiol. B, 157, 127-136.
[Liu 2011] Liu, X.; Dong, G.; Zhang, J.; Qi, J.; Zheng, C.; Zhou, Y.; Zhu, J.; Sheng, C.; Lue, J. Discovery of novel human acrosin inhibitors by virtual screening (2011), J. Comput. Aided Mol. Des., 25, 977-985.
[Sasanami 2011] Sasanami, T.; Yoshizaki, N.; Dohra, H.; Kubo, H. Sperm acrosin is responsible for the sperm binding to the egg envelope during fertilization in Japanese quail (Coturnix japonica) (2011), Reproduction, 142, 267-276.
[Liu 2012] Liu, X.; Chen, Q.; Zhu, J.; Fan, Y.; Ding, L.; Zhao, J.; Han, G.; Tian, W.; Qi, J.; Zhou, Y.; Lv, J. Synthesis and acrosin inhibitory activity of methyl 5-substituted-1H-benzo[d]imidazol-2-yl carbamate derivatives (2012), Bioorg. Med. Chem. Lett., 22, 3554-3559.
[Zhao 2014] Zhao, J.; Tian, W.; Qi, J.; Lv, D.; Liu, Y.; Jiang, Y.; Dong, G.; Chen, Q.; Zhou, Y.; Zhu, J.; Wang, H.; Sheng, C.; Lv, J. Design and synthesis of phenylisoxazole derivatives as novel human acrosin inhibitors (2014), Bioorg. Med. Chem. Lett., 24, 2802-2806.
[Ferrer 2012] Ferrer, M.; Rodriguez, H.; Zara, L.; Yu, Y.; Xu, W.; Oko, R. MMP2 and acrosin are major proteinases associated with the inner acrosomal membrane and may cooperate in sperm penetration of the zona pellucida during fertilization (2012), Cell Tissue Res., 349, 881-895.
[Chen 2013] Chen, Q.; Tian, W.; Han, G.; Qi, J.; Zheng, C.; Zhou, Y.; Ding, L.; Zhao, J.; Zhu, J.; Lv, J.; Sheng, C. Design and synthesis of novel benzoheterocyclic derivatives as human acrosin inhibitors by scaffold hopping (2013), Eur. J. Med. Chem., 59, 176-182.
[Slowinska 2012a] Slowinska, M.; Ciereszko, A. Identification of the second form of acrosin in Turkey spermatozoa (2012), Reprod. Domest. Anim., 47, 849-855.
[Perez Aguirreburualde 2012] Perez Aguirreburualde, M.S.; Fernandez, S.; Cordoba, M. Acrosin activity regulation by protein kinase C and tyrosine kinase in bovine sperm acrosome exocytosis induced by lysophosphatidylcholine (2012), Reprod. Domest. Anim., 47, 915-920.
[Slowinska 2012b] Slowinska, M.; Liszewska, E.; Dietrich, G.J.; Ciereszko, A. Characterization of proacrosin/acrosin system after liquid storage and cryopreservation of turkey semen (Meleagris gallopavo) (2012), Theriogenology, 78, 1065-1077.
[Zhang 2019] Zhang, G.; Yang, W.; Zou, P.; Jiang, F.; Zeng, Y.; Chen, Q.; Sun, L.; Yang, H.; Zhou, N.; Wang, X.; Liu, J.; Cao, J.; Zhou, Z.; Ao, L. Mitochondrial functionality modifies human sperm acrosin activity, acrosome reaction capability and chromatin integrity (2019), Hum. Reprod., 34, 3-11 .
[Xu 2018] Xu, F.; Zhu, H.; Zhu, W.; Fan, L. Human sperm acrosomal status, acrosomal responsiveness, and acrosin are predictive of the outcomes of in vitro fertilization A prospective cohort study (2018), Reprod. Biol., 18, 344-354 .
[Pinart 2015] Pinart, E.; Yeste, M.; Bonet, S. Acrosin activity is a good predictor of boar sperm freezability (2015), Theriogenology, 83, 1525-1533 .